Relations of Homo sapiens FGF13-AS1 in Comparative Toxicogenomics Database, through Pathway Commons
This database curates links between chemicals and genes. Its gene-to-gene pairs are inferred by rule, often only because both genes are linked to the same chemical, so the cited papers may not show a direct effect.

FGF13-AS1 has its expression controlled by NOG [PMID 27188386].
FGF13-AS1 is affected by dorsomorphin [PMID 27188386]; methylmercury chloride [PMID 28001369]; phenylmercury acetate [PMID 27188386]; sunitinib [PMID 31533062]; valproic acid [PMID 26272509, 27188386].